Pathway: D-tagatose 6-phosphate degradation
Organism: Citrobacter koseri (strain ATCC BAA-895 / CDC 4225-83 / SGSC4696)

Class: Carbohydrate metabolism

Sub-pathway: D-glyceraldehyde 3-phosphate and glycerone phosphate from D-tagatose 6-phosphate
Step 2 of 2: D-tagatose-1,6-bisphosphate aldolase subunit KbaY, gene kbaY (CKO_04537), UniProt A8AQ28, EC 4.1.2.40
  D-tagatofuranose 1,6-bisphosphate = D-glyceraldehyde 3-phosphate + dihydroxyacetone phosphate [RHEA:22948]
  Cofactors: Zn(2+)
  Evidence for the pathway: by sequence model
Step 2 of 2: D-tagatose-1,6-bisphosphate aldolase subunit KbaZ, gene kbaZ (CKO_04530), UniProt A8AQ21
  Function: Component of the tagatose-1,6-bisphosphate aldolase KbaYZ that is required for full activity and stability of the Y subunit. Could have a chaperone-like function for the proper and stable folding of KbaY. When expressed alone, KbaZ does not show any aldolase activity.
  Evidence for the pathway: by sequence model
